One subsystem of iECDH1ME8569_1439, a genome-scale metabolic model of Escherichia coli DH1: 342 reactions and 254 genes (part 3 of 3).
The model file names no subsystems; reactions are grouped by the subsystem or pathway that their identifiers have in BiGG, VMH, KEGG or MetaCyc, so a group may be only a fragment of its pathway.

226. Phosphatidylethanolamine transport via ABC system (n-C18:1, periplasm)
   ATP [cytosol] + H2O [cytosol] + Phosphatidylethanolamine (dioctadec-11-enoyl, n-C18:1) [cytosol] → ADP [cytosol] + H+ [cytosol] + Phosphatidylethanolamine (dioctadec-11-enoyl, n-C18:1) [periplasm] + Phosphate [cytosol]
   Genes: msbA
   MetaNetX MNXR102459

227. Phosphatidylglycerol transport via ABC system (n-C12:0, periplasm)
   ATP [cytosol] + H2O [cytosol] + Phosphatidylglycerol (didodecanoyl, n-C12:0) [cytosol] → ADP [cytosol] + H+ [cytosol] + Phosphatidylglycerol (didodecanoyl, n-C12:0) [periplasm] + Phosphate [cytosol]
   Genes: msbA
   MetaNetX MNXR102516

228. Phosphatidylglycerol transport via ABC system (n-C14:0, periplasm)
   ATP [cytosol] + H2O [cytosol] + Phosphatidylglycerol (ditetradecanoyl, n-C14:0) [cytosol] → ADP [cytosol] + H+ [cytosol] + Phosphatidylglycerol (ditetradecanoyl, n-C14:0) [periplasm] + Phosphate [cytosol]
   Genes: msbA
   MetaNetX MNXR102517

229. Phosphatidylglycerol transport via ABC system (n-C14:1, periplasm)
   ATP [cytosol] + H2O [cytosol] + Phosphatidylglycerol (ditetradec-7-enoyl, n-C14:1) [cytosol] → ADP [cytosol] + H+ [cytosol] + Phosphatidylglycerol (ditetradec-7-enoyl, n-C14:1) [periplasm] + Phosphate [cytosol]
   Genes: msbA
   MetaNetX MNXR102518

230. Phosphatidylglycerol transport via ABC system (n-C16:0, periplasm)
   ATP [cytosol] + H2O [cytosol] + Phosphatidylglycerol (dihexadecanoyl, n-C16:0) [cytosol] → ADP [cytosol] + H+ [cytosol] + Phosphatidylglycerol (dihexadecanoyl, n-C16:0) [periplasm] + Phosphate [cytosol]
   Genes: msbA
   MetaNetX MNXR102519

231. Phosphatidylglycerol transport via ABC system (n-C16:1, periplasm)
   ATP [cytosol] + H2O [cytosol] + Phosphatidylglycerol (dihexadec-9-enoyl, n-C16:1) [cytosol] → ADP [cytosol] + H+ [cytosol] + Phosphatidylglycerol (dihexadec-9-enoyl, n-C16:1) [periplasm] + Phosphate [cytosol]
   Genes: msbA
   MetaNetX MNXR102520

232. Phosphatidylglycerol transport via ABC system (n-C18:0, periplasm)
   ATP [cytosol] + H2O [cytosol] + Phosphatidylglycerol (dioctadecanoyl, n-C18:0) [cytosol] → ADP [cytosol] + H+ [cytosol] + Phosphatidylglycerol (dioctadecanoyl, n-C18:0) [periplasm] + Phosphate [cytosol]
   Genes: msbA
   MetaNetX MNXR102521

233. Phosphatidylglycerol transport via ABC system (n-C18:1, periplasm)
   ATP [cytosol] + H2O [cytosol] + Phosphatidylglycerol (dioctadec-11-enoyl, n-C18:1) [cytosol] → ADP [cytosol] + H+ [cytosol] + Phosphatidylglycerol (dioctadec-11-enoyl, n-C18:1) [periplasm] + Phosphate [cytosol]
   Genes: msbA
   MetaNetX MNXR102524

234. Mannitol transport via PEP:Pyr PTS (periplasm)
   D-Mannitol [periplasm] + Phosphoenolpyruvate [cytosol] → D-Mannitol 1-phosphate [cytosol] + Pyruvate [cytosol]
   Genes: mtlA and ptsH and ptsI
   MetaNetX MNXR101677

235. Protoheme transport via ABC system (periplasm), EC 3.6.3.41
   ATP [cytosol] + H2O [cytosol] + Protoheme [cytosol] → ADP [cytosol] + H+ [cytosol] + Protoheme [periplasm] + Phosphate [cytosol]
   Genes: ccmA and ccmB and ccmC and ccmD and ccmE
   Rhea 19261, 19262; MetaNetX MNXR102624

236. L-phenylalanine reversible transport via proton symport (periplasm)
   H+ [periplasm] + L-Phenylalanine [periplasm] ⇌ H+ [cytosol] + L-Phenylalanine [cytosol]
   Genes: yddG or aroP or pheP
   Rhea 28926, 28923; MetaNetX MNXR102635

237. Manganese (Mn+2) transport in via proton symport (periplasm)
   H+ [periplasm] + Manganese [periplasm] → H+ [cytosol] + Manganese [cytosol]
   Genes: mntH
   Rhea 29007, 29010; MetaNetX MNXR101681

238. 3-phenylpropionate transport via proton symport, reversible (periplasm)
   H+ [periplasm] + Phenylpropanoate [periplasm] ⇌ H+ [cytosol] + Phenylpropanoate [cytosol]
   Genes: hcaT
   MetaNetX MNXR103135

239. Pantothenate sodium symporter (periplasm)
   Sodium [periplasm] + (R)-Pantothenate [periplasm] → Sodium [cytosol] + (R)-Pantothenate [cytosol]
   Genes: panF
   Rhea 29927, 29930; MetaNetX MNXR103054

240. Propanal transport via channel (periplasm)
   Propanal [cytosol] ⇌ Propanal [periplasm]
   MetaNetX MNXR103071

241. Na+/Propionate symporter (periplasm)
   Sodium [periplasm] + Propionate (n-C3:0) [periplasm] → Sodium [cytosol] + Propionate (n-C3:0) [cytosol]
   Genes: putP
   MetaNetX MNXR103093

242. L-Prolinylglycine (Pro-Gly) transport via ABC system (periplasm)
   ATP [cytosol] + H2O [cytosol] + L-Prolinylglycine [periplasm] → ADP [cytosol] + H+ [cytosol] + Phosphate [cytosol] + L-Prolinylglycine [cytosol]
   Genes: dppA and dppB and dppC and dppD and dppF
   MetaNetX MNXR103190

243. L-proline transport via ABC system (periplasm)
   ATP [cytosol] + H2O [cytosol] + L-Proline [periplasm] → ADP [cytosol] + H+ [cytosol] + Phosphate [cytosol] + L-Proline [cytosol]
   Genes: proV and proW and proX
   Rhea 29816, 29817; MetaNetX MNXR103210

244. L-proline reversible transport via proton symport (periplasm)
   H+ [periplasm] + L-Proline [periplasm] ⇌ H+ [cytosol] + L-Proline [cytosol]
   Genes: proP
   Rhea 28963, 28964; MetaNetX MNXR103211

245. Na+/Proline-L symporter (periplasm)
   Sodium [periplasm] + L-Proline [periplasm] → Sodium [cytosol] + L-Proline [cytosol]
   Genes: putP
   Rhea 28968, 28969; MetaNetX MNXR103197

246. Psicoselysine transport via proton symport (periplasm)
   H+ [periplasm] + Psicoselysine [periplasm] → H+ [cytosol] + Psicoselysine [cytosol]
   Genes: frlA
   MetaNetX MNXR103227

247. Putrescine transport via ABC system (periplasm), EC 3.6.3.31
   ATP [cytosol] + H2O [cytosol] + Putrescine [periplasm] → ADP [cytosol] + H+ [cytosol] + Phosphate [cytosol] + Putrescine [cytosol]
   Genes: (potF and potG and potH and potI) or (potA and potB and potC and potD) or (ydcS and ydcT and ydcU and ydcV)
   Rhea 29998, 29996; MetaNetX MNXR103338

248. Putrescine/ornithine antiporter (periplasm)
   Ornithine [cytosol] + Putrescine [periplasm] ⇌ Ornithine [periplasm] + Putrescine [cytosol]
   Genes: potE
   Rhea 28828, 28830; MetaNetX MNXR103336

249. Arginine/ornithine antiporter (periplasm)
   L-Arginine [periplasm] + Ornithine [cytosol] ⇌ L-Arginine [cytosol] + Ornithine [periplasm]
   Genes: ydgI
   Rhea 34994, 34993; MetaNetX MNXR95946

250. Arginine/agmatine antiport (periplasm)
   Agmatine [cytosol] + L-Arginine [periplasm] ⇌ Agmatine [periplasm] + L-Arginine [cytosol]
   Genes: adiC
   Rhea 29654, 29653; MetaNetX MNXR95938

251. L-arginine transport out via proton antiport (cytoplasm to periplasm)
   L-Arginine [cytosol] + H+ [periplasm] → L-Arginine [periplasm] + H+ [cytosol]
   Genes: argO
   MetaNetX MNXR95954

252. L-arginine transport via ABC system (periplasm), EC 3.6.3.21
   L-Arginine [periplasm] + ATP [cytosol] + H2O [cytosol] → ADP [cytosol] + L-Arginine [cytosol] + H+ [cytosol] + Phosphate [cytosol]
   Genes: (argT and hisM and hisP and hisQ) or (artI and artJ and artM and artP and artQ)
   Rhea 29880, 29882; MetaNetX MNXR95952

253. Ornithine transport via ABC system (periplasm), EC 3.6.3.21
   ATP [cytosol] + H2O [cytosol] + Ornithine [periplasm] → ADP [cytosol] + H+ [cytosol] + Ornithine [cytosol] + Phosphate [cytosol]
   Genes: argT and hisM and hisP and hisQ
   Rhea 29883, 29885; MetaNetX MNXR102222

254. Putrescine transport in via proton symport
   H+ [periplasm] + Putrescine [periplasm] → H+ [cytosol] + Putrescine [cytosol]
   Genes: puuP or potE
   Rhea 28891, 28892; MetaNetX MNXR103340

255. D-ribose transport via ABC system (periplasm), EC 3.6.3.17
   ATP [cytosol] + H2O [cytosol] + D-Ribose [periplasm] → ADP [cytosol] + H+ [cytosol] + Phosphate [cytosol] + D-Ribose [cytosol]
   Genes: (yjfF and ytfQ and ytfR and ytfT) or (rbsA and rbsB and rbsC and rbsD) or (alsA and alsB and alsC)
   Rhea 29904, 29905; MetaNetX MNXR104034

256. L-rhamnose transport via proton symport (periplasm)
   H+ [periplasm] + L-Rhamnose [periplasm] → H+ [cytosol] + L-Rhamnose [cytosol]
   Genes: rhaT
   Rhea 29949, 29950; MetaNetX MNXR104041

257. Pyridoxamine import
   Pyridoxamine [periplasm] → Pyridoxamine [cytosol]
   Rhea 28468, 28467; MetaNetX MNXR103358

258. Pyridoxine import
   Pyridoxine [periplasm] → Pyridoxine [cytosol]
   Rhea 28472, 28470; MetaNetX MNXR103364

259. Pyridoxal import
   Pyridoxal [periplasm] → Pyridoxal [cytosol]
   Rhea 28462, 28465; MetaNetX MNXR103370

260. Quinate transport (periplasm)
   Quinate [periplasm] ⇌ Quinate [cytosol]
   Rhea 35197, 35195; MetaNetX MNXR103397

261. L-serine reversible transport via proton symport (periplasm)
   H+ [periplasm] + L-Serine [periplasm] ⇌ H+ [cytosol] + L-Serine [cytosol]
   Genes: sdaC or tdcC
   Rhea 28888, 28887; MetaNetX MNXR104352

262. D-sorbitol transport via PEP:Pyr PTS (periplasm)
   Phosphoenolpyruvate [cytosol] + D-Sorbitol [periplasm] → Pyruvate [cytosol] + D-Sorbitol 6-phosphate [cytosol]
   Genes: ptsH and ptsI and srlA and srlB and srlE
   MetaNetX MNXR104290

263. L-serine via sodium symport (periplasm)
   Sodium [periplasm] + L-Serine [periplasm] → Sodium [cytosol] + L-Serine [cytosol]
   Genes: sstT
   Rhea 29576, 29577; MetaNetX MNXR104346

264. Shikimate transport in via proton symport (periplasm)
   H+ [periplasm] + Shikimate [periplasm] → H+ [cytosol] + Shikimate [cytosol]
   Genes: shiA
   Rhea 28973, 28972; MetaNetX MNXR104393

265. Thymine transport out via proton antiport (periplasm)
   H+ [periplasm] + Thymine [cytosol] → H+ [cytosol] + Thymine [periplasm]
   MetaNetX MNXR104854

266. Sucrose transport via PEP:Pyr  (periplasm)
   Phosphoenolpyruvate [cytosol] + Sucrose [periplasm] → Pyruvate [cytosol] + Sucrose 6-phosphate [cytosol]
   Genes: crr and murP and ptsH and ptsI
   MetaNetX MNXR104643

267. Trehalose transport via PEP:Pyr PTS (periplasm), EC 2.7.1.69
   Phosphoenolpyruvate [cytosol] + Trehalose [periplasm] → Pyruvate [cytosol] + Alpha,alpha'-Trehalose 6-phosphate [cytosol]
   Genes: crr and ptsH and ptsI and treB
   MetaNetX MNXR104931

268. Sulfoacetate transport via ABC system (periplasm)
   ATP [cytosol] + H2O [cytosol] + Sulfoacetate [periplasm] → ADP [cytosol] + H+ [cytosol] + Phosphate [cytosol] + Sulfoacetate [cytosol]
   Genes: ssuA and ssuB and ssuC
   MetaNetX MNXR104645

269. L-tryptophan reversible transport via proton symport (periplasm)
   H+ [periplasm] + L-Tryptophan [periplasm] ⇌ H+ [cytosol] + L-Tryptophan [cytosol]
   Genes: mtr or ECDH1ME8569_o0073 or yddG or aroP
   Rhea 28882, 28881; MetaNetX MNXR104950

270. L-tyrosine reversible transport via proton symport (periplasm)
   H+ [periplasm] + L-Tyrosine [periplasm] ⇌ H+ [cytosol] + L-Tyrosine [cytosol]
   Genes: yddG or tyrP or aroP or pheP
   Rhea 28876, 28875; MetaNetX MNXR105003

271. Uracil transport in via proton symport (periplasm)
   H+ [periplasm] + Uracil [periplasm] → H+ [cytosol] + Uracil [cytosol]
   Genes: uraA
   Rhea 29242, 29239; MetaNetX MNXR105148

272. Uracil transport in via proton symport (periplasm)
   H+ [periplasm] + Uracil [periplasm] ⇌ H+ [cytosol] + Uracil [cytosol]
   Genes: rutG
   Rhea 29242, 29239; MetaNetX MNXR105148

273. Urea transport via facilitate diffusion (periplasm)
   Urea [periplasm] ⇌ Urea [cytosol]
   Genes: glpF
   Rhea 32802, 32799; MetaNetX MNXR105156

274. Uridine transport in via proton symport (periplasm)
   H+ [periplasm] + Uridine [periplasm] → H+ [cytosol] + Uridine [cytosol]
   Genes: nupC or nupG
   Rhea 29953, 29954; MetaNetX MNXR105166

275. Uridine transport in via proton symport (periplasm)
   H+ [periplasm] + Uridine [periplasm] ⇌ H+ [cytosol] + Uridine [cytosol]
   Genes: xapB
   Rhea 29953, 29954; MetaNetX MNXR105166

276. L-valine transport via ABC system (periplasm)
   ATP [cytosol] + H2O [cytosol] + L-Valine [periplasm] → ADP [cytosol] + H+ [cytosol] + Phosphate [cytosol] + L-Valine [cytosol]
   Genes: livF and livG and livH and livJ and livM
   Rhea 29805, 29803; MetaNetX MNXR105187

277. L-valine reversible transport via proton symport (periplasm)
   H+ [periplasm] + L-Valine [periplasm] ⇌ H+ [cytosol] + L-Valine [cytosol]
   Genes: brnQ or (ygaH and ygaZ)
   MetaNetX MNXR105188

278. L-xylulose transport in via proton symport (periplasm)
   H+ [periplasm] + L-Xylulose [periplasm] → H+ [cytosol] + L-Xylulose [cytosol]
   Genes: yiaM and yiaN and yiaO
   MetaNetX MNXR138930

279. D-xylose transport via ABC system (periplasm)
   ATP [cytosol] + H2O [cytosol] + D-Xylose [periplasm] → ADP [cytosol] + H+ [cytosol] + Phosphate [cytosol] + D-Xylose [cytosol]
   Genes: xylF and xylG and xylH
   Rhea 29902, 29900; MetaNetX MNXR105268

280. D-xylose transport in via proton symport (periplasm)
   H+ [periplasm] + D-Xylose [periplasm] → H+ [cytosol] + D-Xylose [cytosol]
   Genes: xylE
   Rhea 28959, 28960; MetaNetX MNXR105271

281. Xanthine transport in via proton symport (periplasm)
   H+ [periplasm] + Xanthine [periplasm] → H+ [cytosol] + Xanthine [cytosol]
   Genes: yicE or ygfO
   Rhea 29663, 29665; MetaNetX MNXR105227

282. Xanthine reversible transport (periplasm)
   Xanthine [periplasm] ⇌ Xanthine [cytosol]
   MetaNetX MNXR105226

283. Xanthosine transport via proton symport (periplasm)
   H+ [periplasm] + Xanthosine [periplasm] ⇌ H+ [cytosol] + Xanthosine [cytosol]
   Genes: xapB
   Rhea 28940, 28942; MetaNetX MNXR105246

284. D-tartrate transport via proton symport (3 H) (periplasm)
   3 H+ [periplasm] + D-tartrate [periplasm] → 3 H+ [cytosol] + D-tartrate [cytosol]
   Genes: dcuB
   MetaNetX MNXR104725

285. Taurine transport via ABC system (periplasm), EC 3.6.3.36
   ATP [cytosol] + H2O [cytosol] + Taurine [periplasm] → ADP [cytosol] + H+ [cytosol] + Phosphate [cytosol] + Taurine [cytosol]
   Genes: tauA and tauB and tauC
   Rhea 14614, 14615; MetaNetX MNXR104732

286. Tartrate facilitated transport periplasm
   L-tartrate [periplasm] ⇌ L-tartrate [cytosol]
   MetaNetX MNXR104724

287. Tartrate/succinate antiporter (periplasm)
   Succinate [cytosol] + L-tartrate [periplasm] ⇌ Succinate [periplasm] + L-tartrate [cytosol]
   Genes: ttdT
   Rhea 29259, 29260; MetaNetX MNXR104723

288. Succinate transport via proton symport (2 H) (periplasm)
   2 H+ [periplasm] + Succinate [periplasm] → 2 H+ [cytosol] + Succinate [cytosol]
   Genes: dctA
   Rhea 29305, 29306; MetaNetX MNXR104620

289. Citrate transport via succinate antiport (periplasm)
   Citrate [periplasm] + Succinate [cytosol] → Citrate [cytosol] + Succinate [periplasm]
   Genes: citT
   Rhea 28837, 28836; MetaNetX MNXR96752

290. Citrate transport out via proton antiport (periplasm)
   Citrate [cytosol] + H+ [periplasm] → Citrate [periplasm] + H+ [cytosol]
   MetaNetX MNXR96747

291. Succintate transport via proton symport (3 H) (periplasm)
   3 H+ [periplasm] + Succinate [periplasm] → 3 H+ [cytosol] + Succinate [cytosol]
   Genes: dcuB or dcuA
   MetaNetX MNXR104621

292. Succinate:aspartate antiporter (periplasm)
   L-Aspartate [periplasm] + Succinate [cytosol] → L-Aspartate [cytosol] + Succinate [periplasm]
   Genes: dcuA or dcuB or ECDH1ME8569_o0007
   Rhea 29343, 29345; MetaNetX MNXR104611 Closed in the default model.

293. Succinate transport out via proton antiport (periplasm)
   H+ [periplasm] + Succinate [cytosol] → H+ [cytosol] + Succinate [periplasm]
   MetaNetX MNXR104623

294. Succinate:fumarate antiporter (periplasm)
   Fumarate [periplasm] + Succinate [cytosol] → Fumarate [cytosol] + Succinate [periplasm]
   Genes: dcuB or ECDH1ME8569_o0007 or dcuA
   Rhea 29326, 29324; MetaNetX MNXR104633 Closed in the default model.

295. Succinate:malate antiporter (periplasm)
   L-Malate [periplasm] + Succinate [cytosol] → L-Malate [cytosol] + Succinate [periplasm]
   Genes: dcuA or dcuB or ECDH1ME8569_o0007
   Rhea 29329, 29327; MetaNetX MNXR97456 Closed in the default model.

296. L-malate transport out via proton antiport (periplasm)
   H+ [periplasm] + L-Malate [cytosol] → H+ [cytosol] + L-Malate [periplasm]
   MetaNetX MNXR101373

297. Malate transport via proton symport (2 H) (periplasm)
   2 H+ [periplasm] + L-Malate [periplasm] → 2 H+ [cytosol] + L-Malate [cytosol]
   Genes: dctA
   Rhea 29341, 29340; MetaNetX MNXR101370

298. Malate transport via proton symport (3 H) (periplasm)
   3 H+ [periplasm] + L-Malate [periplasm] → 3 H+ [cytosol] + L-Malate [cytosol]
   Genes: dcuB or dcuA
   MetaNetX MNXR101371

299. Succinate:D-tartrate antiporter (periplasm)
   Succinate [cytosol] + D-tartrate [periplasm] → Succinate [periplasm] + D-tartrate [cytosol]
   Genes: dcuB
   Rhea 34763, 34764; MetaNetX MNXR104642 Closed in the default model.

300. 4-hydroxy-L-threonine transport
   4-Hydroxy-L-threonine [periplasm] + H+ [periplasm] ⇌ 4-Hydroxy-L-threonine [cytosol] + H+ [cytosol]
   Genes: EcDH1_0587
   MetaNetX MNXR95026

301. Thiol:disulfide reductase (DsbC)
   Protein disulfide isomerase II (oxidized) [periplasm] + Fused thiol:disulfide interchange protein (reduced) [cytosol] → Protein disulfide isomerase II (reduced) [periplasm] + Fused thiol:disulfide interchange protein (oxidized) [cytosol]
   Genes: dsbC and dipZ
   MetaNetX MNXR104764

302. Aminoimidazole riboside facilitated transport periplasm
   Aminoimidazole-riboside [periplasm] ⇌ Aminoimidazole-riboside [cytosol]
   MetaNetX MNXR95648

303. Thiol:disulfide reductase (DsbG)
   Fused thiol:disulfide interchange protein (reduced) [cytosol] + Periplasmic disulfide isomerase/thiol-disulphide oxidase (oxidized) [periplasm] → Fused thiol:disulfide interchange protein (oxidized) [cytosol] + Periplasmic disulfide isomerase/thiol-disulphide oxidase (reduced) [periplasm]
   Genes: dipZ and dsbG
   MetaNetX MNXR104765

304. L cystine uptake via ABC system periplasm, EC 3.6.3.21
   ATP [cytosol] + L Cystine [periplasm] + H2O [cytosol] → ADP [cytosol] + L Cystine [cytosol] + H+ [cytosol] + Phosphate [cytosol]
   MetaNetX MNXR97003

305. 1-deoxy-d-xyluose transport
   1-deoxy-D-xylulose [periplasm] + H+ [periplasm] → 1-deoxy-D-xylulose [cytosol] + H+ [cytosol]
   MetaNetX MNXR97834

306. Thymidine transport in via proton symport (periplasm)
   H+ [periplasm] + Thymidine [periplasm] → H+ [cytosol] + Thymidine [cytosol]
   Genes: nupC or nupG
   Rhea 29957, 29958; MetaNetX MNXR104818

307. Thymidine transport in via proton symport (periplasm)
   H+ [periplasm] + Thymidine [periplasm] ⇌ H+ [cytosol] + Thymidine [cytosol]
   Genes: xapB
   Rhea 29957, 29958; MetaNetX MNXR104818

308. Thiamine transport via ABC system (periplasm)
   ATP [cytosol] + H2O [cytosol] + Thiamin [periplasm] → ADP [cytosol] + H+ [cytosol] + Phosphate [cytosol] + Thiamin [cytosol]
   Genes: tbpA and thiP and thiQ
   MetaNetX MNXR138862

309. Oxaloacetate transport via proton symport 2 H  periplasm
   2 H+ [periplasm] + Oxaloacetate [periplasm] → 2 H+ [cytosol] + Oxaloacetate [cytosol]
   Genes: EcDH1_0185
   MetaNetX MNXR102101

310. 4 hydroxyphenylacetate transport in via proton symport periplasm
   4-Hydroxyphenylacetate [periplasm] + H+ [periplasm] → 4-Hydroxyphenylacetate [cytosol] + H+ [cytosol]
   Genes: EcDH1_1412
   MetaNetX MNXR95020

311. L-arabinose transport via ABC system (periplasm), EC 3.6.3.17
   L-Arabinose [periplasm] + ATP [cytosol] + H2O [cytosol] → ADP [cytosol] + L-Arabinose [cytosol] + H+ [cytosol] + Phosphate [cytosol]
   Genes: araF and araG and araH
   MetaNetX MNXR95935

312. L-arabinose transport via proton symport (periplasm)
   L-Arabinose [periplasm] + H+ [periplasm] ⇌ L-Arabinose [cytosol] + H+ [cytosol]
   Genes: araE
   MetaNetX MNXR95936

313. L-arabinose transport via proton antiport (periplasm)
   L-Arabinose [cytosol] + H+ [periplasm] → L-Arabinose [periplasm] + H+ [cytosol]
   Genes: ydeA
   MetaNetX MNXR95937

314. Lysine/Cadaverine antiporter (periplasm)
   1,5-Diaminopentane [cytosol] + H+ [periplasm] + L-Lysine [periplasm] → 1,5-Diaminopentane [periplasm] + H+ [cytosol] + L-Lysine [cytosol]
   Genes: ECDH1ME8569_o0081
   MetaNetX MNXR96445

315. L-lysine transport out via proton antiport (cytoplasm to periplasm)
   H+ [periplasm] + L-Lysine [cytosol] → H+ [cytosol] + L-Lysine [periplasm]
   Genes: argO
   MetaNetX MNXR101267

316. L-lysine transport via ABC system (periplasm), EC 3.6.3.21
   ATP [cytosol] + H2O [cytosol] + L-Lysine [periplasm] → ADP [cytosol] + H+ [cytosol] + L-Lysine [cytosol] + Phosphate [cytosol]
   Genes: argT and hisM and hisP and hisQ
   Rhea 29887, 29888; MetaNetX MNXR101265

317. L-lysine transport in via proton symport (periplasm)
   H+ [periplasm] + L-Lysine [periplasm] → H+ [cytosol] + L-Lysine [cytosol]
   Genes: lysP
   Rhea 28913, 28914; MetaNetX MNXR101266

318. D-carnitine transport via ABC system (periplasm)
   ATP [cytosol] + D-Carnitine [periplasm] + H2O [cytosol] → ADP [cytosol] + D-Carnitine [cytosol] + H+ [cytosol] + Phosphate [cytosol]
   Genes: proV and proW and proX
   MetaNetX MNXR96902

319. D-carnitine outward transport (H+ antiport)
   D-Carnitine [periplasm] + H+ [periplasm] ⇌ D-Carnitine [cytosol] + H+ [cytosol]
   Genes: proP
   MetaNetX MNXR96903

320. L-carnitine/D-carnitine antiporter (periplasm)
   D-Carnitine [cytosol] + L-Carnitine [periplasm] → D-Carnitine [periplasm] + L-Carnitine [cytosol]
   Genes: caiT
   MetaNetX MNXR96909

321. L-cysteine export via ABC system (cytoplasm to periplasm), EC 3.6.3.21
   ATP [cytosol] + L-Cysteine [cytosol] + H2O [cytosol] → ADP [cytosol] + L-Cysteine [periplasm] + H+ [cytosol] + Phosphate [cytosol]
   Genes: cydC and cydD
   Rhea 32796, 32797; MetaNetX MNXR97026

322. L-cysteine uptake via ABC system (periplasm), EC 3.6.3.21
   ATP [cytosol] + L-Cysteine [periplasm] + H2O [cytosol] → ADP [cytosol] + L-Cysteine [cytosol] + H+ [cytosol] + Phosphate [cytosol]
   Rhea 32798, 32796; MetaNetX MNXR97025

323. L-cysteine export via facilitated transport
   L-Cysteine [cytosol] → L-Cysteine [periplasm]
   Genes: eamB or eamA
   Rhea 29655, 29656; MetaNetX MNXR97029

324. Formate transport via proton symport (uptake only, periplasm)
   Formate [periplasm] + H+ [periplasm] → Formate [cytosol] + H+ [cytosol]
   Genes: focA or focB
   MetaNetX MNXR99621

325. Formate transport via diffusion (cytoplasm to periplasm)
   Formate [cytosol] → Formate [periplasm]
   Genes: focA or focB
   Rhea 29681, 29680; MetaNetX MNXR99620

326. Glutathione export via ABC system (cytoplasm to periplasm)
   ATP [cytosol] + Reduced glutathione [cytosol] + H2O [cytosol] → ADP [cytosol] + Reduced glutathione [periplasm] + H+ [cytosol] + Phosphate [cytosol]
   Genes: cydC and cydD
   Rhea 29788, 29791; MetaNetX MNXR100447

327. Reduced glutathione via ABC system (periplasm)
   ATP [cytosol] + Reduced glutathione [periplasm] + H2O [cytosol] → ADP [cytosol] + Reduced glutathione [cytosol] + H+ [cytosol] + Phosphate [cytosol]
   Genes: gsiA and gsiB and gsiC and gsiD
   Rhea 29788, 29787; MetaNetX MNXR100448

328. Indole transport via proton symport, reversible (periplasm)
   H+ [periplasm] + Indole [periplasm] ⇌ H+ [cytosol] + Indole [cytosol]
   Genes: mtr
   Rhea 29228, 29227; MetaNetX MNXR100835

329. Indole transport via proton symport, irreversible (periplasm)
   H+ [cytosol] + Indole [cytosol] → H+ [periplasm] + Indole [periplasm]
   Genes: EcDH1_3147
   Rhea 29228, 29227; MetaNetX MNXR100835

330. Lactose transport via proton aniport (periplasm)
   H+ [periplasm] + Lactose [cytosol] → H+ [cytosol] + Lactose [periplasm]
   Genes: setB or setA or ydeA
   Rhea 28864, 28866; MetaNetX MNXR101026

331. Lactose transport via proton symport (periplasm)
   H+ [periplasm] + Lactose [periplasm] ⇌ H+ [cytosol] + Lactose [cytosol]
   Genes: lacY
   Rhea 28869, 28868; MetaNetX MNXR101025

332. Melibiose transport in via symport (periplasm)
   H+ [periplasm] + Melibiose [periplasm] → H+ [cytosol] + Melibiose [cytosol]
   Genes: melB
   MetaNetX MNXR138587

333. Melibiose transport in via antiport (periplasm)
   H+ [periplasm] + Melibiose [cytosol] → H+ [cytosol] + Melibiose [periplasm]
   Genes: ydeA
   MetaNetX MNXR138588

334. Spermidine transport via ABC system (periplasm), EC 3.6.3.31
   ATP [cytosol] + H2O [cytosol] + Spermidine [periplasm] → ADP [cytosol] + H+ [cytosol] + Phosphate [cytosol] + Spermidine [cytosol]
   Genes: (potA and potB and potC and potD) or (ydcS and ydcT and ydcU and ydcV)
   Rhea 30000, 29999; MetaNetX MNXR104494

335. Spermidine transport out via proton antiport (periplasm)
   H+ [periplasm] + Spermidine [cytosol] → H+ [cytosol] + Spermidine [periplasm]
   Genes: mdtI and mdtJ
   Rhea 28737, 28738; MetaNetX MNXR104497

336. L-threonine transport via ABC system (periplasm)
   ATP [cytosol] + H2O [cytosol] + L-Threonine [periplasm] → ADP [cytosol] + H+ [cytosol] + Phosphate [cytosol] + L-Threonine [cytosol]
   Genes: livF and livG and livH and livJ and livM
   MetaNetX MNXR104849

337. L-threonine efflux transport via proton antiport (periplasm)
   H+ [periplasm] + L-Threonine [cytosol] → H+ [cytosol] + L-Threonine [periplasm]
   Genes: rhtA or rhtC
   Rhea 28997, 28998; MetaNetX MNXR104851

338. L-threonine reversible transport via proton symport (periplasm)
   H+ [periplasm] + L-Threonine [periplasm] ⇌ H+ [cytosol] + L-Threonine [cytosol]
   Genes: tdcC
   Rhea 28886, 28885; MetaNetX MNXR104850

339. L-threonine  via sodium symport (periplasm)
   Sodium [periplasm] + L-Threonine [periplasm] → Sodium [cytosol] + L-Threonine [cytosol]
   Genes: sstT
   MetaNetX MNXR104842

340. D-arabinose transport via proton antiport (periplasm)
   D Arabinose [cytosol] + H+ [periplasm] → D Arabinose [periplasm] + H+ [cytosol]
   Genes: EcDH1_2118
   MetaNetX MNXR97149

341. D-arabinose transport via proton symport (periplasm)
   D Arabinose [periplasm] + H+ [periplasm] ⇌ D Arabinose [cytosol] + H+ [cytosol]
   Genes: EcDH1_0849
   MetaNetX MNXR97148

342. D-arabinose transport via ABC system (periplasm)
   D Arabinose [periplasm] + ATP [cytosol] + H2O [cytosol] → ADP [cytosol] + D Arabinose [cytosol] + H+ [cytosol] + Phosphate [cytosol]
   Genes: EcDH1_1742 and EcDH1_1743 and EcDH1_1744
   MetaNetX MNXR95934

Subsystem: Transport, Inner Membrane